Psmc4 (MGI:MGI:1346093)
GO-CAM causal activity model. Organism: Mus musculus.

Annotated activities:
- Psmc4 acts causally upstream of or within blastocyst development (results in development of embryo) [mutant phenotype: PMID 10945464]